Caption: The AKT/mTOR signaling pathway promotes cell proliferation and growth by phosphorylation of its effector proteins. The phosphorylated p70S6K subsequently phosphorylates S6 ribosomal protein to induce ribosome synthesis. During inactive state, eIF4E binds to its inhibitory partner 4EBP1. The phosphorylated 4EBP1 releases the binding to eIF4E making it active and promote the protein translation. In breast cancer tissues, COL17 has been found to be depleted. The overexpression of COL17 deactivates the AKT/mTOR pathway by dephosphorylation of AKT, mTOR, p70S6K, and 4EBP1 leading to inhibition of cell growth and proliferation. The binding partners and effector molecules of COL17 which directly control the AKT/mTOR pathway in breast cancer are unknown and need to be further clarified.
Paper: Collagen XVII inhibits breast cancer cell proliferation and growth through deactivation of the AKT/mTOR signaling pathway. Muttarin Lothong, et al. PLoS One. 2021;16(7):e0255179. PMC8297889, F8
Pathway figure: Proposed schematic presentation of the COL17 effect on the AKT/mTOR signaling pathway
